Relations of Homo sapiens PTGS2 in Comparative Toxicogenomics Database, through Pathway Commons (part 2 of 2)
Pathway Commons computed the links between genes from records about chemicals. Many just mean that two genes share a chemical or a treatment in the cited papers.

PTGS2 is affected by MC1568 [PMID 25068794]; Manganese [PMID 17175027]; Metaproterenol [PMID 32816093]; Methanandamide [PMID 11527419, 16330497]; Mitotane [PMID 23132776]; Monobutylphthalate [PMID 28381288]; N(alpha)-methyl-L-tryptophan [PMID 31054353]; N(gamma)-nitro-L-arginine methyl ester [PMID 28624453]; N(omega)-methyl-L-arginine [PMID 32526215]; N-[2-(4-bromocinnamylamino)ethyl]isoquinoline-5-sulfonamide [PMID 17407152, 17640750, 18938131, 19063610, 19147701]; N-acetyl-L-cysteine [PMID 15576159, 15934011, 16084531, 17082565, 17255567, 17640750 and 19 more]; N-benzyloxycarbonyl-L-leucyl-L-leucyl-L-leucinal [PMID 11230753, 18457675, 24085292]; N-formyl-L-methionyl-L-leucyl-L-phenylalanine [PMID 12946449]; N-methyl-4-phenylpyridinium [PMID 31430510, 34481870]; NS-398 [PMID 9258749, 10101034, 10485483, 10594344, 10607728, 10653606 and 69 more]; Nicotine [PMID 16254210, 17003101, 17369603, 17456735, 17630920, 18068289 and 5 more]; Niflumic acid [PMID 21067863]; Obacunone [PMID 21333732, 25592883]; PCB138 [PMID 21703328]; PGI3 [PMID 12573452]; PP2 [PMID 14569062, 15213856, 15574683, 15735682, 15980035, 17093206 and 17 more]; Pachymic acid [PMID 28578904]; PhIP [PMID 20951759, 21081470]; Phosphorus [PMID 17715259]; Platelet Activating Factor [PMID 16386258].
PTGS2 is affected by Resveratrol [PMID 8985016, 9705326, 10668496, 10718345, 10783318, 11895924 and 70 more]; Rhein [PMID 21457705]; Ro 31-8220 [PMID 11854442, 19576865]; Rosiglitazone [PMID 17394460, 17594812, 20032081, 20545118, 21333731, 24793810 and 1 more]; S-(1,2-dichlorovinyl)-L-cysteine [PMID 35811015]; S-Adenosyl-L-methionine [PMID 35490796]; S-butyl-DL-homocysteine (S,R)-sulfoximine [PMID 23376440]; SB 203580 [PMID 11527419, 11854442, 14742690, 15210717, 15980035, 16330497 and 20 more]; SB-202190 [PMID 15056798, 16880258, 19616084, 24967690, 28495310]; SC-58125 [PMID 14633654, 15964185, 21542630]; SC560 [PMID 19751497]; SKF-96365 hydrochloride [PMID 30503853]; SU6656 [PMID 23376140, 23527294]; Senkirkine [PMID 30465738]; Sodium salicylate [PMID 14742690]; Tanshinone I [PMID 22288910, 24967690]; Thyroxine [PMID 17984113, 31336132, 31883986]; Trihexyphenidyl [PMID 32816093]; Trolox [PMID 37497868]; Tungsten carbide [PMID 18078969, 20105288]; Tylophorine [PMID 19284764]; U0126 [PMID 14581482, 17003101, 18805435, 19376214, 20004183, 20600219 and 10 more]; Vanadium [PMID 25398544]; Vitamin E [PMID 24439385]; Zinc deficiency [PMID 15980035, 16410015, 16584753, 16979875, 18513776].
PTGS2 is affected by [6]-Shogaol [PMID 23899529]; acadesine [PMID 15896711]; acenaphthoquinone [PMID 17082565]; acetaldehyde [PMID 17050345, 19110045, 23416264]; acetylsalicylic acid [PMID 10101034, 10706128, 11376495, 11577463, 12231391, 12781040 and 21 more]; acrolein [PMID 17363696, 28482051, 34813903]; acteoside [PMID 21756928]; actinomycin D [PMID 16894348, 18513776, 19376214, 24967690]; acyclovir [PMID 32816093]; aflatoxin B1 [PMID 22100608, 26968497, 27153756, 27818125, 32607778, 35063475]; albuterol [PMID 11112151, 32816093]; all-trans-4-oxoretinoic acid [PMID 15982314]; all-trans-retinoic acid [PMID 10866999, 15982314, 16699180, 16847436, 16894348, 16959971]; alpha-Zearalanol [PMID 27224899]; alpha-linolenic acid [PMID 17092368]; alpha-naphthoflavone [PMID 21162728, 21652769, 22262711, 26358519, 27393915, 32526215]; aluminium sulfate (anhydrous) [PMID 15961160]; amentoflavone [PMID 12144868]; amikacin [PMID 32816093]; amiodarone [PMID 19774075]; ammonium hexachloroplatinate [PMID 19371601]; amodiaquine [PMID 32816093]; anandamide [PMID 16330497]; anthra[1,9-cd]pyrazol-6(2H)-one [PMID 12832416, 18507870, 18596194, 19376214, 20004183, 21911040 and 8 more]; anti-inflammatory agent [PMID 32370492].
PTGS2 is affected by antimycin A [PMID 24609059]; apigenin [PMID 16552572]; apocynin [PMID 22288910, 24967690, 28495310]; arachidonic acid [PMID 9013627, 9146894, 11755111, 15684433, 15878913, 17092368 and 4 more]; arecoline [PMID 16311067, 17682004]; aripiprazole [PMID 31476115]; arsenite(3-) [PMID 15894712, 17450217, 19808956, 20377179, 22463588, 23974009 and 4 more]; asbestos [PMID 22398240]; astilbin [PMID 29471006]; atenolol [PMID 17003101]; auranofin [PMID 10594346]; azathioprine [PMID 19192274]; baicalein [PMID 19804834]; benzamide [PMID 15186837]; benzamidine [PMID 15186837]; benzatropine [PMID 32816093]; benzene [PMID 20036648, 21147609, 21801798, 35661779]; benzo[a]pyrene [PMID 15894712, 16086235, 18001219, 20064835, 20371670, 20713471 and 20 more]; benzo[a]pyrene diol epoxide I [PMID 19150397, 20382639, 21501596]; benzo[b]fluoranthene [PMID 25956473]; beryllium sulfate [PMID 33197057, 36843388]; beta-D-glucosamine 6-sulfate [PMID 21877189]; beta-ionone [PMID 31506784]; bicalutamide [PMID 16317058]; bifenthrin [PMID 29775722, 29793499, 30102949, 32061760].
PTGS2 is affected by biochanin A [PMID 22387535]; bis(2-ethylhexyl) phthalate [PMID 25068794, 28085963, 29688563, 29689378, 31313480, 35500696]; bisphenol A [PMID 19415476, 20096755, 20170705, 22446810, 22718145, 23915859 and 23 more]; bisphenol A dimethacrylate [PMID 15264312]; boron molecular entity [PMID 30684454]; bortezomib [PMID 21215737, 24085292, 24333736]; bromfenac [PMID 32816093]; brucine [PMID 16442763, 17449162]; bucladesine [PMID 11095985, 12164941]; bufalin [PMID 23949904]; bupivacaine [PMID 18165598]; busulfan [PMID 12966370, 32416107]; butan-1-ol [PMID 11854442, 15210717, 17640750]; butanal [PMID 26079696]; butane-2,3-dione [PMID 30710127]; butyric acid [PMID 17928716, 30439556]; cadmium atom [PMID 11351503, 11997384, 16439709, 18791180, 21694771, 22884995 and 6 more]; cadmium dichloride [PMID 15081267, 16777358, 18560533, 22898625, 23948867, 24449419 and 7 more]; caffeic acid [PMID 19442820]; caffeine [PMID 21561856]; calcitriol [PMID 16002434]; calcium ionophore [PMID 21511917]; cannabidiol [PMID 23220503, 26504004, 33244087]; cannabidiolic acid [PMID 25242400, 27530354, 30496661, 32238697]; cannabinoid [PMID 31250491].
PTGS2 is affected by capecitabine [PMID 17904787]; capillarisin [PMID 24333736]; capsaicin [PMID 19723084]; carazolol [PMID 30503853]; carbonyl cyanide p-trifluoromethoxyphenylhydrazone [PMID 16039398]; caryophyllene [PMID 32359221]; celastrol [PMID 31715269]; celecoxib [PMID 10753955, 11577463, 12076251, 12417326, 12464646, 12651647 and 69 more]; ceramide [PMID 23495037]; cerium trichloride [PMID 28954213]; cetylpyridinium [PMID 16253096]; chelator [PMID 30911355]; chenodeoxycholic acid [PMID 18648741, 21224055]; chlorobenzene [PMID 19800902]; chloropicrin [PMID 26352163, 28476498, 31884112]; chloroquine [PMID 24145604, 36700298]; chlorothalonil [PMID 32289622]; chlorphenamine [PMID 32816093]; chlorpyrifos [PMID 23416140, 24793810, 29709151, 32526215, 33166511, 33908150 and 1 more]; chondroitin sulfate [PMID 17605605]; chromium molecular entity [PMID 19406221]; chromium(6+) [PMID 22472290, 25448439]; chrysin [PMID 18457675]; ciglitazone [PMID 11840453, 12517972, 16417216, 21067863, 21681689]; cinnamaldehyde [PMID 21807015, 30806763].
PTGS2 is affected by cisplatin [PMID 15846114, 16322294, 20844471, 20942565, 21151649, 21256724 and 13 more]; citronellol [PMID 20506077, 21597168]; cobalt atom [PMID 18078969, 20105288]; cobalt dichloride [PMID 17640750, 20105288, 21533553, 21779360, 21882223, 22349312 and 5 more]; colforsin daropate hydrochloride [PMID 11112151, 12493747, 15213229, 18818292, 20378682, 21251947]; cordycepin [PMID 16899239, 24346509, 25342887, 30269738]; corilagin [PMID 35084093]; cortisol [PMID 17805209]; cremastranone [PMID 24752613]; crocidolite asbestos [PMID 18687144, 20831825, 24160326, 25757056]; crocin-1 [PMID 32886819]; cumene hydroperoxide [PMID 14972014]; curcumin [PMID 15129424, 15489888, 15841493, 15911101, 16023083, 16219905 and 22 more]; cycloheximide [PMID 7575673, 11112151, 16894348]; cyclosporin A [PMID 12493747, 26220687, 27318970]; cyfluthrin [PMID 31330490]; daidzein [PMID 16870006, 19347870]; deguelin [PMID 17015749, 19139008, 25322282]; deoxycholic acid [PMID 18444174, 18648741, 21224055]; deoxynivalenol [PMID 11922776, 12377986, 12649040, 14514436, 15570035, 20347963 and 6 more]; desferrioxamine B [PMID 16527254, 21882223, 32816093, 36843388]; dexamethasone [PMID 7575673, 10588920, 11112151, 12517972, 12837037, 15167967 and 14 more]; diallyl disulfide [PMID 21695758, 36758788]; diallyl trisulfide [PMID 15523159, 21695758, 34995734]; dibenziodolium [PMID 19804834, 22288910].
PTGS2 is affected by dichloromethane [PMID 30503853]; diclofenac [PMID 9258749, 9851595, 10594327, 12242329, 14510637, 15489888 and 7 more]; dieckol [PMID 19330880]; dienogest [PMID 22130322]; dimethyl sulfoxide [PMID 21878375]; dimethylarsinous acid [PMID 23876855]; diosgenin [PMID 16331273]; dioxygen [PMID 20042640, 21615343, 28400208, 35883890]; diphenhydramine [PMID 32816093]; diuron [PMID 24172598]; dobutamine [PMID 32816093]; docosahexaenoic acid [PMID 25956473]; donepezil hydrochloride [PMID 29777723]; dorsomorphin [PMID 19293639, 24705122, 26634892, 27188386]; doxorubicin [PMID 15205334, 15501994, 16449733, 17334414, 25687049, 26969377 and 10 more]; edelfosine [PMID 12485854]; embelin [PMID 24694877]; enniatin [PMID 30227181]; entacapone [PMID 32816093]; entinostat [PMID 20421217]; equol [PMID 16870006]; erastin [PMID 24439385, 32937103]; ergosta-4,6,8(14),22-tetraen-3-one [PMID 28578904]; erlotinib hydrochloride [PMID 27738319]; esmolol [PMID 32816093].
PTGS2 is affected by ethanol [PMID 17067360, 22525864, 23500890, 26220687, 26460608, 26522475 and 8 more]; etodolac [PMID 10594327, 12417326, 16004971, 16104877, 16473424, 16979129 and 3 more]; etoposide [PMID 26259609]; etoricoxib [PMID 17164136, 17225004, 17304885, 17931847, 22245433]; eugenol [PMID 12757841, 16101137, 17509409, 21807015, 21939359, 30806763]; fenbendazole [PMID 35569513]; ferric ammonium citrate [PMID 24862973]; ferrosoferric oxide [PMID 30098274]; ferrostatin-1 [PMID 32593899]; ferulic acid [PMID 15841493]; fexofenadine [PMID 32816093]; fludrocortisone [PMID 32816093]; flufenamic acid [PMID 10866999]; flurbiprofen [PMID 9099957, 9258749, 9321948, 10594327, 11095985, 11112151 and 6 more]; flutamide [PMID 32816093]; fluvoxamine [PMID 27803785]; folic acid [PMID 21867686, 23178654, 28624453, 28639913, 28752528, 35490796]; formaldehyde [PMID 15934011, 20655997, 27020608, 27664576, 33259821]; fulvestrant [PMID 20951759, 21513769, 26546977, 31646340, 32526215]; gallic acid [PMID 21420233, 22245431, 24836925, 27087131]; gamma-linolenic acid [PMID 17092368]; gamma-tocopherol [PMID 15225597]; gefitinib [PMID 16322342]; genistein [PMID 10783318, 15896711, 16870006, 19347870, 19723084, 21078540 and 1 more]; genkwanin [PMID 34481870].
PTGS2 is affected by geraniol [PMID 20506077, 21597168]; gingerol [PMID 17454143]; glutathione [PMID 17640567]; gold molecular entity [PMID 34973136]; guggulsterone [PMID 15322087]; helenalin [PMID 28495310]; hesperidin [PMID 19110045]; hexachlorobenzene [PMID 26358519, 32526215, 37169060]; hexane [PMID 30503853]; histamine [PMID 20040740]; homocysteine [PMID 25888188]; hydrogen peroxide [PMID 10491155, 10837497, 11165876, 12902192, 15604817, 16531283 and 4 more]; hydrogen sulfide [PMID 24337227, 36843388]; hydrolysable tannin [PMID 24836925]; hydroquinone [PMID 23290930, 31256213]; hydroxytyrosol [PMID 22595400]; ibuprofen [PMID 12242329, 14510637, 15489888, 15705740, 16678543, 17164136 and 5 more]; icariside II [PMID 19289254]; imatinib methanesulfonate [PMID 22245431]; imidazoles [PMID 16190777]; indirubin-3'-monoxime [PMID 18958680]; indole-3-methanol [PMID 15811958, 32070777]; indometacin [PMID 9013627, 9258749, 9851595, 10101034, 10388637, 10594327 and 47 more]; indoprofen [PMID 34755645]; iron(III) citrate [PMID 16527254].
PTGS2 is affected by isoliquiritigenin [PMID 23747687]; isoniazide [PMID 32816093]; isoprenaline [PMID 32816093]; isorhamnetin [PMID 15292928]; isotretinoin [PMID 15982314]; isovitexin 8-C-beta-glucoside [PMID 32382552]; juglone [PMID 29992683, 31916655]; kaempferol [PMID 10783318, 17184768, 18394220, 37115092]; ketoconazole [PMID 12164941, 32816093]; ketoprofen [PMID 11095985]; ketorolac [PMID 17175104]; ketorolac tromethamine [PMID 32816093]; lapatinib [PMID 32890875]; lead nitrate [PMID 20850495, 21435385, 24639330]; lead(0) [PMID 12761246, 22610977, 25193092, 25596430]; leukotriene D4; levamisole [PMID 15047127]; levofloxacin [PMID 32816093]; linoleic acid [PMID 18001219]; lipopolysaccharide [PMID 7575673, 10718345, 10866999, 10899936, 11004044, 11094054 and 263 more]; lithium chloride [PMID 9500967, 15585669, 15711924, 19797860, 24085292]; lithocholic acid [PMID 18648741]; lonafarnib [PMID 15090542]; lornoxicam [PMID 10450786]; losartan [PMID 28578904].
PTGS2 is affected by lovastatin [PMID 21910007, 26863638]; lumiracoxib [PMID 17164136, 17661736, 18092115, 18466679, 19063590, 20639878]; lutein [PMID 20347963]; luteolin [PMID 16263508, 19557821, 25448439]; malaoxon [PMID 30673264]; malathion [PMID 30673264]; maleimides [PMID 8648609]; mancozeb [PMID 21375462, 32446389]; manganese(II) chloride [PMID 17084486, 17175027, 19084589, 21402727, 28801915]; mangiferin [PMID 15161907, 21420233]; mannan [PMID 15944324]; manoalide [PMID 7575673]; masoprocol [PMID 7575673, 12573452]; mebendazole [PMID 32816093]; medroxyprogesterone acetate [PMID 20843944]; melatonin [PMID 18588940, 23376440]; melittin [PMID 11094054, 11821123, 15529353, 17067557, 17570326, 17579088 and 2 more]; meloxicam [PMID 10791687, 11159707, 11376495, 12417326, 15329003, 16473424 and 8 more]; melphalan [PMID 22363485]; metformin [PMID 33838154]; methamphetamine [PMID 15644446, 19564919, 25290377]; methanol [PMID 15225597]; methotrexate [PMID 19192274]; methylarsonous acid [PMID 17093206, 18588940, 19014992, 20375083, 22108045, 25177542 and 1 more]; methylisothiazolinone [PMID 30806763].
PTGS2 is affected by methylmercury chloride [PMID 28001369, 28958600]; methyltestosterone [PMID 27344345]; metoprolol [PMID 17467819, 20424515]; mevalonic acid [PMID 18612546, 26863638]; microcystin-LR [PMID 33474710, 34863901, 36115647, 37342990]; mitomycin C [PMID 15793875]; monascin [PMID 22381257]; mono(2-ethylhexyl) phthalate [PMID 9013627, 23360888, 29089286]; monobenzyl phthalate [PMID 29089286]; myricetin [PMID 17944529, 19804834]; naphthoquinone [PMID 23811387]; naproxen [PMID 9258749, 11840453, 14510637, 15198071, 15489888, 15705740 and 1 more]; nebivolol [PMID 17467819]; nickel atom [PMID 19839048, 21486220, 24768652, 25583101, 27452194]; nickel dichloride [PMID 16982623, 17065197, 17312168, 27452194, 34921910, 36421005]; nickel sulfate [PMID 16780908, 18096868, 18832182, 20600219]; nicotinamide [PMID 24145604, 24962570]; nifedipine [PMID 18388244, 18938131, 19063610, 23583884]; nimesulide [PMID 9233713, 10609620, 10783320, 11810182, 11820457, 11840453 and 34 more]; nitrogen dioxide [PMID 27206323]; nitroprusside [PMID 17067557, 18507870, 28624453]; nomifensine [PMID 32816093]; o-anisidine [PMID 28089782]; ochratoxin A [PMID 26505656, 29673704]; okadaic acid [PMID 8989914, 9013627, 31115591].
PTGS2 is affected by oleanolic acid [PMID 31401087]; oleic acid [PMID 26634892]; oleuropein [PMID 22595400]; oligomycin [PMID 22549761, 24609059]; organoselenium compound [PMID 20883674]; orlistat [PMID 32045588]; oxidopamine [PMID 17855475, 20851755, 22842585, 31247335, 33486071]; oxybenzone [PMID 36581016]; ozone [PMID 9176252, 18926814, 21543283, 22155309, 23805001, 24862973 and 7 more]; p-Coumaric acid [PMID 15841493]; p-coumaric acid [PMID 15841493]; paclitaxel [PMID 15907983]; paeoniflorin [PMID 33149750]; paracetamol [PMID 11113024, 11743745, 12051698, 15705740, 17175104, 17606472 and 4 more]; paraquat [PMID 20851755, 21688324, 23315990, 24523768, 30726711, 32680482 and 2 more]; paricalcitol [PMID 17715259]; paroxetine [PMID 17499975]; parthenolide [PMID 19303104]; penbutolol [PMID 32816093]; pentane-2,3-dione [PMID 30710127]; peptide [PMID 20004183]; peptidoglycan [PMID 15860229]; perfluorooctane-1-sulfonic acid [PMID 22269386]; perfluorooctanoic acid [PMID 22322153, 26054880]; phenethyl isothiocyanate [PMID 16373530, 32070777].
PTGS2 is affected by phenylarsine oxide [PMID 9266823]; phenylbutazone [PMID 15489888]; phloretic acid [PMID 16177193]; phorbol 13-acetate 12-myristate [PMID 8621535, 8989914, 9013627, 9375567, 9576062, 9705326 and 69 more]; phosphatidic acid [PMID 15210717]; pioglitazone [PMID 32816093]; pirinixic acid [PMID 9013627, 11840453]; piroxicam [PMID 19147701, 19192274]; poly(amido amine) [PMID 23806026, 24813635]; poly(ethylene glycol) [PMID 24888373]; poly(ethylene imine) [PMID 28433809]; polychlorobiphenyl [PMID 22326254]; polymyxin B2 [PMID 21652769]; ponatinib [PMID 19878872, 21561767]; potassium iodide [PMID 18588940, 19014992]; prednisolone [PMID 19192274]; procyclidine [PMID 32816093]; progesterone [PMID 15829624, 16399999, 17404688, 20660070, 22130322, 22238285 and 1 more]; propranolol [PMID 11854442, 15210717, 18805435, 20424515, 21042766]; prostaglandin D3 [PMID 12573452]; prostaglandin E2 [PMID 9321948, 11095985, 11112151, 12164941, 12517972, 15878913 and 1 more]; prostaglandin E3 [PMID 12573452]; protein kinase inhibitor [PMID 28003376]; protriptyline [PMID 32816093]; pterostilbene [PMID 19549798].
PTGS2 is affected by pyrene [PMID 25956473]; pyrrolidine dithiocarbamate [PMID 11835400, 17767925, 21779360, 25888188]; quercetin [PMID 10783318, 10920275, 12672646, 14988445, 15155531, 15225597 and 24 more]; raloxifene hydrochloride [PMID 17872375, 19059307]; reactive oxygen species [PMID 14514642, 17082565, 17640750, 19804834]; rebaudioside A [PMID 31655124]; resorcinol [PMID 10783318, 30806763]; rivastigmine [PMID 29777723]; rofecoxib [PMID 10594344, 11245490, 11376495, 11577463, 12110471, 12417326 and 19 more]; rottlerin [PMID 17363696, 17640750, 19084589]; rubimaillin [PMID 23466342]; rutin [PMID 19557821, 21756928]; saponin [PMID 21889336]; scalaradial [PMID 7575673]; senecionine [PMID 30465738]; sertraline [PMID 17499975]; silicon dioxide [PMID 19022359, 19073995, 19580863, 21540303, 22300531, 23221170 and 8 more]; simvastatin [PMID 17038636, 17277159, 17901590, 18612546, 19225232, 19886038 and 2 more]; sirtinol [PMID 23257246]; sodium arsenite [PMID 11723127, 11835400, 12377979, 12392964, 15056798, 16014739 and 21 more]; sodium aurothiomalate [PMID 19192274]; sodium dodecyl sulfate [PMID 30806763]; sodium fluoride [PMID 19376214, 23707774, 26119525, 28012895, 29758312, 37245782]; sorafenib [PMID 20881478]; sphinganine 1-phosphate [PMID 18612546].
PTGS2 is affected by sphingosine 1-phosphate [PMID 18612546, 26518876]; staurosporine [PMID 17003101]; steviol [PMID 31655124]; stevioside [PMID 31655124]; styrene [PMID 21801798]; succinic acid [PMID 31401087]; sulfur dioxide [PMID 32248990]; sulindac [PMID 11504793, 12857884, 15489888, 15793875, 21882223]; sulindac sulfide [PMID 10485483, 10866999, 11245490, 11948457, 12208739]; sulindac sulfone [PMID 11948457]; suramin [PMID 18612546]; tacrolimus hydrate [PMID 12493747]; tamarixetin [PMID 15292928]; tamoxifen [PMID 15489888, 19059307, 19347870]; taurocholic acid [PMID 26518876]; telmisartan [PMID 22124178]; temozolomide [PMID 17638900, 31758290]; tephrosin [PMID 18841906]; tert-butyl hydroperoxide [PMID 14729362, 15705740, 16417216, 28063877]; tetramethylpyrazine [PMID 24961358]; tetraphene [PMID 23396138]; tetrathiomolybdate(2-) [PMID 19323979]; thalidomide [PMID 15982930]; thapsigargin [PMID 9013627, 21694771, 29453283]; thiram [PMID 19371601].
PTGS2 is affected by tienilic acid [PMID 32816093]; tilmacoxib [PMID 12891558, 15517878, 20434301]; titanium dioxide [PMID 23825117, 27225715, 28606428, 28646487, 30098274, 31068539]; tolcapone [PMID 32816093]; toluene [PMID 21801798]; trans-piceid [PMID 21756928]; trazodone [PMID 32816093]; tributylstannane [PMID 19371601]; trichostatin A [PMID 16010430, 16959971, 17395887, 21911040, 24935251]; triclosan [PMID 16253096]; troglitazone [PMID 10866999, 15641079, 16374840, 16446079, 16597547, 19140230 and 1 more]; tyrphostin AG 1478 [PMID 20850495, 24639330]; ursodeoxycholic acid [PMID 18444174]; valdecoxib [PMID 15702813, 15887009, 16908763, 17164136]; valproic acid [PMID 24935251, 27188386, 29154799, 32816093]; valsartan [PMID 19225232]; vanadyl sulfate [PMID 16330358]; vemurafenib [PMID 27087167]; vinorelbine [PMID 17904787]; vorinostat [PMID 16377638]; wedelolactone [PMID 27793764]; wortmannin [PMID 15980035, 18089846, 23968725]; xanthohumol [PMID 17590382, 32070777]; zafirlukast [PMID 32816093]; zearalenone [PMID 23727178, 27757495, 36828454].
PTGS2 is affected by zerumbone [PMID 16007145, 20865247]; zinc protoporphyrin [PMID 23649692, 26385185]; zinc sulfate [PMID 16410015]; zoledronic acid [PMID 16322342, 20977926, 24714768].
PTGS2 is in a complex with AHR; ATF1; CEBPB; CREB1; CREBBP; EP300; ESR1; ESR2; FOS; H4C1; H4C11; H4C12; H4C13; H4C14; H4C15; H4C16; H4C2; H4C3; H4C4; H4C5; H4C6; H4C8; H4C9; JUN; NCOA2.
PTGS2 is in a complex with NCOA3; NCOR1; NCOR2; NFATC2; NFKB1; RELA; SP3; TP53.